Caption: Model of the processing route of green leaf volatiles. The biosynthetic pathway of GLVs originated from LNA is depicted in the emitter plant (top leaf). Processing of exogenous GLVs is depicted in the receiver plant (bottom leaf). The compounds, enzymes, and other processes are described as underlined, plain, and dotted-underlined text, respectively. The enzymatic conversion and airborne transfer are indicated as solid and dotted arrows, respectively. The potential components, which were not found or tested in this study, are shown in gray.
Paper: Processing of Airborne Green Leaf Volatiles for Their Glycosylation in the Exposed Plants. Koichi Sugimoto, et al. Front Plant Sci. 2021;12:721572. PMC8636985, F6
Pathway figure: Processing of Airborne Green Leaf Volatiles for Their Glycosylation in the Exposed Plants
